ModelSEED model template for microbial. Each reaction is followed by the functional roles that bring it into a model.

2 NAD + CoA + Mevalonic acid <=> 2 NADH + 2 H+ + HMG-CoA (rxn01500; conditional)
  requires: hydroxymethylglutaryl-CoA reductase (EC 1.1.1.88)
2 NADPH + 2 H+ + HMG-CoA => 2 NADP + CoA + Mevalonic acid (rxn01501; conditional)
  requires: 3-hydroxy-3-methylglutaryl-coenzyme A reductase (EC 1.1.1.34) OR hydroxymethylglutaryl-CoA reductase (NADPH) (EC 1.1.1.34)
ATP + Mevalonic acid <=> ADP + H+ + 5-phosphomevalonate (rxn01607; conditional)
  requires: Mevalonate kinase (EC 2.7.1.36)
ATP + H+ + 5-phosphomevalonate <=> ADP + 5-diphosphomevalonate (rxn02322; conditional)
  requires: Phosphomevalonate kinase (EC 2.7.4.2)
ATP + 5-diphosphomevalonate => ADP + Phosphate + CO2 + H+ + Isopentenyldiphosphate (rxn00829; conditional)
  requires: Diphosphomevalonate decarboxylase (EC 4.1.1.33)
Isopentenyldiphosphate <=> DMAPP (rxn00830; conditional)
  requires: Isopentenyl-diphosphate delta-isomerase (EC 5.3.3.2) OR Isopentenyl-diphosphate delta-isomerase, FMN-dependent (EC 5.3.3.2)
Isopentenyldiphosphate + DMAPP => PPi + Geranyldiphosphate (rxn01213; conditional)
  requires: (2E,6E)-farnesyl diphosphate synthase (EC 2.5.1.10) AND Geranylgeranyl diphosphate synthase (EC 2.5.1.29) AND Octaprenyl diphosphate synthase (EC 2.5.1.90) AND Dimethylallyltransferase (EC 2.5.1.1)
Isopentenyldiphosphate + Geranyldiphosphate => PPi + Farnesyldiphosphate (rxn01466; conditional)
  requires: Solanesyl diphosphate synthase (EC 2.5.1.11) OR ((2E,6E)-farnesyl diphosphate synthase (EC 2.5.1.10) AND Geranylgeranyl diphosphate synthase (EC 2.5.1.29) AND Octaprenyl diphosphate synthase (EC 2.5.1.90) AND Dimethylallyltransferase (EC 2.5.1.1)) OR (2E,6E)-farnesyl diphosphate synthase (EC 2.5.1.10)
Isopentenyldiphosphate + Farnesyldiphosphate => PPi + Geranylgeranyl diphosphate (rxn01486; conditional)
  requires: Octaprenyl diphosphate synthase (EC 2.5.1.90) OR Solanesyl diphosphate synthase (EC 2.5.1.11) OR Geranylgeranyl diphosphate synthase (EC 2.5.1.29) OR Heptaprenyl diphosphate synthase component II (EC 2.5.1.30) OR Heptaprenyl diphosphate synthase component I (EC 2.5.1.30)
3 NADPH + 3 H+ + Geranylgeranyl diphosphate <=> 3 NADP + Phytyl diphosphate (rxn01487; conditional)
CTP + H+ + 2-C-methyl-D-erythritol4-phosphate <=> PPi + 4--cytidine5-diphospho-2-C-methyl-D-erythritol (rxn03907; conditional)
  requires: 2-C-methyl-D-erythritol 4-phosphate cytidylyltransferase (EC 2.7.7.60)
ATP + 4--cytidine5-diphospho-2-C-methyl-D-erythritol <=> ADP + H+ + 2-phospho-4--cytidine5-diphospho-2-C-methyl-D-erythritol (rxn03908; conditional)
  requires: 4-diphosphocytidyl-2-C-methyl-D-erythritol kinase (EC 2.7.1.148)
Pyruvate + H+ + Glyceraldehyde3-phosphate => CO2 + 1-deoxy-D-xylulose5-phosphate (rxn03909; conditional)
  requires: 1-deoxy-D-xylulose 5-phosphate synthase (EC 2.2.1.7) OR 1-deoxy-D-xylulose-5-phosphate synthase (EC 2.2.1.7)
NADP + 2-C-methyl-D-erythritol4-phosphate <=> NADPH + H+ + 1-deoxy-D-xylulose5-phosphate (rxn03958; conditional)
  requires: 1-deoxy-D-xylulose 5-phosphate reductoisomerase (EC 1.1.1.267) OR 1-deoxy-D-xylulose-5-phosphate reductoisomerase (EC 1.1.1.267)
2-phospho-4--cytidine5-diphospho-2-C-methyl-D-erythritol <=> CMP + 2-C-methyl-D-erythritol2-4-cyclodiphosphate (rxn03910; conditional)
  requires: 2-C-methyl-D-erythritol 2,4-cyclodiphosphate synthase (EC 4.6.1.12)
NADPH + H+ + 1-Hydroxy-2-methyl-2-butenyl 4-diphosphate => H2O + NADP + Isopentenyldiphosphate (rxn04113; conditional)
  requires: 4-hydroxy-3-methylbut-2-enyl diphosphate reductase (EC 1.17.1.2)
7 Isopentenyldiphosphate + trans,trans,cis-Geranylgeranyl diphosphate => 7 PPi + Bactoprenyl diphosphate (rxn04308; conditional)
NADPH + H+ + 1-Hydroxy-2-methyl-2-butenyl 4-diphosphate => H2O + NADP + DMAPP (rxn04996; conditional)
  requires: 4-hydroxy-3-methylbut-2-enyl diphosphate reductase (EC 1.17.1.2)
DMAPP <=> PPi + Isoprene (rxn11733; conditional)
NADH + H+ + 1-Hydroxy-2-methyl-2-butenyl 4-diphosphate => H2O + NAD + DMAPP (rxn08352; conditional)
  requires: 4-hydroxy-3-methylbut-2-enyl diphosphate reductase (EC 1.17.1.2)
2 Isopentenyldiphosphate + DMAPP => 2 PPi + (2Z,6Z)-Farnesyl diphosphate (rxn16477; conditional)
NADH + H+ + 1-Hydroxy-2-methyl-2-butenyl 4-diphosphate => H2O + NAD + Isopentenyldiphosphate (rxn08756; conditional)
  requires: 4-hydroxy-3-methylbut-2-enyl diphosphate reductase (EC 1.17.1.2)
8 Isopentenyldiphosphate + Farnesyldiphosphate <=> 8 PPi + Bactoprenyl diphosphate (rxn09345; conditional)
  requires: Undecaprenyl diphosphate synthase (EC 2.5.1.31)
ATP + Isopentenyl phosphate <=> ADP + Isopentenyldiphosphate (rxn20839; gapfilling)
7 Isopentenyldiphosphate + Farnesyldiphosphate <=> 7 PPi + all trans Decaprenyl diphosphate (rxn10785; conditional)
S-Adenosyl-L-methionine + Protein C-terminal S-farnesyl-L-cysteine <=> S-Adenosyl-homocysteine + Protein C-terminal S-farnesyl-L-cysteine methyl ester (rxn06710; conditional)
Protein C-terminal S-farnesyl-L-cysteine methyl ester <=> Farnesylcysteine (rxn16688; gapfilling)
H2O + O2 + Farnesylcysteine => H2O2 + L-Cysteine + 2-trans,6-trans-Farnesal (rxn16406; conditional)
3 Isopentenyldiphosphate + Farnesyldiphosphate <=> 3 PPi + all-trans-Hexaprenyl diphosphate (rxn13477; conditional)
H2O + Farnesyldiphosphate <=> PPi + 2-trans,6-trans-Farnesol (rxn14080; conditional)
2-trans,6-trans-Farnesol => 2 H+ + 2-trans,6-trans-Farnesal (rxn16689; gapfilling)
Isopentenyldiphosphate <=> PPi + H+ + Rubber (rxn15434; conditional)
PPi + Dehydrodolichol diphosphate => Isopentenyldiphosphate + Farnesyldiphosphate (rxn15542; conditional)
7 Isopentenyldiphosphate + (2Z,6E)-Farnesyl diphosphate => 7 PPi + (2Z,6Z,10Z,14Z,18Z,22Z,26Z,30Z,34E)-Decaprenyl diphosphate (rxn16106; conditional)
2 Isopentenyldiphosphate + Geranylgeranyl diphosphate => 2 PPi + all-trans-Hexaprenyl diphosphate (rxn16107; conditional)
4 Isopentenyldiphosphate + Farnesyldiphosphate => 4 PPi + all-trans-Heptaprenyl diphosphate (rxn16108; conditional)
7 Isopentenyldiphosphate + Geranyldiphosphate => 7 PPi + Solanesyl diphosphate (rxn16110; conditional)
5 Isopentenyldiphosphate + Geranylgeranyl diphosphate => 5 PPi + Solanesyl diphosphate (rxn16111; conditional)
7 Isopentenyldiphosphate + Geranylgeranyl diphosphate => 7 PPi + tritrans,heptacis-Undecaprenyl diphosphate (rxn16578; conditional)
H+ + Isopentenyldiphosphate + (2Z,6E)-Farnesyl diphosphate => PPi + trans,polycis-Polyprenyl diphosphate (rxn16579; conditional)
Farnesyldiphosphate + Protein-cysteine => PPi + S-Farnesyl protein (rxn16685; conditional)
H2O + S-Farnesyl protein <=> Peptide + Protein C-terminal S-farnesyl-L-cysteine (rxn16686; gapfilling)
H+ + Methanol + Protein C-terminal S-farnesyl-L-cysteine <=> H2O + Protein C-terminal S-farnesyl-L-cysteine methyl ester (rxn16687; gapfilling)
CTP + 2-trans,6-trans-Farnesol => H+ + CDP + trans,trans-Farnesyl phosphate (rxn16690; conditional)
CTP + trans,trans-Farnesyl phosphate <=> CDP + Farnesyldiphosphate (rxn16691; gapfilling)

The pathway above is Terpenoid backbone biosynthesis.